# L-gulono-1,4-lactone dehydrogenase
KEGG ortholog K05888
EC: 1.1.2.-

Functional classification:
* KEGG Orthology (KO) > Not Included in Pathway or Brite > Unclassified: metabolism > Enzymes with EC numbers

Genes in model organisms:
* Mycobacterium tuberculosis H37Rv: Rv1771

Cross-references:
* COG: COG0277
* GO: 0080049

References:
* Wolucka BA and Communi D. Mycobacterium tuberculosis possesses a functional enzyme for the synthesis of vitamin C, L-gulono-1,4-lactone dehydrogenase. FEBS J 273:4435-45 (2006) doi:10.1111/j.1742-4658.2006.05443.x
